# ribonuclease PH
KEGG ortholog K00989
Symbol: rph
EC: 2.7.7.56

## Functional classification
  KEGG Orthology (KO) > Brite Hierarchies > Protein families: genetic information processing > Transfer RNA biogenesis
  Enzymes > 2. Transferases > 2.7  Transferring phosphorus-containing groups > 2.7.7  Nucleotidyltransferases > 2.7.7.56  tRNA nucleotidyltransferase
  Transfer RNA biogenesis > Prokaryotic type > 3'processing and CCA adding factors > 3'processing factors

## Genes in model organisms
  Escherichia coli K-12 MG1655: rph
  Bacillus subtilis subsp. subtilis 168: rph
  Mycobacterium tuberculosis H37Rv: rphA
  Pseudomonas aeruginosa PAO1: rph

## Cross-references
  COG: COG0689
  GO: 0009022

## References
  Kelly KO et al. RNase PH is essential for tRNA processing and viability in RNase-deficient Escherichia coli cells. J Biol Chem 267:16015-8 (1992) PMID:1644789
